Enzyme: Transferred to 2.4.3.6
EC 2.4.99.10
Class: Transferases > Glycosyltransferases > Transferring other glycosyl groups

## Comment
- Transferred entry: neolactotetraosylceramide alpha-2,3-sialyltransferase. Now included in EC 2.4.3.6, N-acetyllactosaminide alpha-2,3-sialyltransferase

## History
- EC 2.4.99.10 created 1986, deleted 2017
